MNXR200901: reaction in the MetaNetX namespace

Reaction: L-seryl-L-threonine + H2O = L-threonine + L-serine
Mass and charge balanced.
Compounds:
- L-seryl-L-threonine (MNXM1367351; chebi:169955), C7H14N2O5, charge 0, SMILES C[C@@H](O)[C@H](NC(=O)[C@@H]([NH3+])CO)C(=O)[O-]
- H2O (WATER; mnx:WATER), H2O, charge 0, SMILES [H]O[H]
- L-threonine (MNXM142; chebi:57926), C4H9NO3, charge 0, SMILES C[C@@H](O)[C@H]([NH3+])C(=O)[O-]
- L-serine (MNXM737787; chebi:33384), C3H7NO3, charge 0, SMILES [NH3+][C@@H](CO)C(=O)[O-]

The same reaction in each source database:
- Rhea 67372: L-seryl-L-threonine + H2O = L-threonine + L-serine
